Organism: Drosophila melanogaster

Components:
- tou (UniProt A8DYA3)
- CtBP (C-terminal-binding protein, UniProt O46036)
- Iswi (Chromatin-remodeling complex ATPase chain Iswi, UniProt Q24368)

EC: 3.6.4
Evidence: biological system reconstruction evidence based on inference from background scientific knowledge used in manual assertion (ECO:0005547)
References: PMID 22426536

Complex: ToRC chromatin remodelling complex
Complex Portal accession: CPX-2351
Also called: Toutatis-containing chromatin remodeling complex

ATP-dependent nucleosome remodeling complex that represses ribosomal gene transcription. Cooperates with histone chaperones in the assembly and remodeling of chromatin.

Gene Ontology: ATPase complex (GO:1904949); DNA binding (GO:0003677); ATP binding (GO:0005524); ATP-dependent chromatin remodeler activity (GO:0140658); negative regulation of transcription elongation by RNA polymerase I (GO:2001208)